SCPL24, serine carboxypeptidase 24 (Arabidopsis thaliana)

Lipid-related gene in the LIPID MAPS Proteome Database (LMP011267). Gene ID 829184. UniProt Q9M099.

Synonyms: BRI1 SUPPRESSOR 1; BRS1; F17I23.50; F17I23_50; SCPL24; SERINE CARBOXYPEPTIDASE 24 PRECURSOR
EC Number: 3.4.16.6
Summary: Encodes a secreted glycosylated serine carboxypeptidase with broad substrate preference that is involved in brassinosteroid signalling via BRI1. It is proteolytically processed in vivo by a separate as yet unidentified protease.
GO function: serine-type carboxypeptidase activity (IDA)
GO process: brassinosteroid mediated signaling pathway (IGI); proteolysis (IDA)
GO component: extracellular space (IDA)
Domains: Alpha/Beta hydrolase fold; Peptidase S10, serine carboxypeptidase; Peptidase S10, serine carboxypeptidase, active site